Reaction: UDP-N-acetyl-D-galactosaminuronic acid <=> UDP-2-acetamido-2-deoxy-L-altruronic acid
KEGG reaction R13088

[Equation]
UDP-N-acetyl-D-galactosaminuronic acid <=> UDP-2-acetamido-2-deoxy-L-altruronic acid

[Compounds]
- UDP-N-acetyl-D-galactosaminuronic acid (C13952, C17H25N3O18P2)
- UDP-2-acetamido-2-deoxy-L-altruronic acid (C22576, C17H25N3O18P2)

[Substrate-product pairs]
- UDP-N-acetyl-D-galactosaminuronic acid / UDP-2-acetamido-2-deoxy-L-altruronic acid (RC00509)

[Pathways]
- Biosynthesis of various nucleotide sugars (map00541)
- Biosynthesis of nucleotide sugars (map01250)

[Orthologs]
- UDP-GalNAcA 5-epimerase (wbgV, K26218)

[Comment]
- unclear reaction

[References]
- Xu DQ et al. Molecular cloning and characterization of genes for Shigella sonnei form I O polysaccharide: proposed biosynthetic pathway and stable expression in a live salmonella vaccine vector. Infect Immun 70:4414-23 (2002) PMID:12117952
